L-lysine biosynthesis via AAA pathway in Nitrosopumilus maritimus (strain SCM1)

Class: Amino-acid biosynthesis

Sub-pathway: L-lysine from L-alpha-aminoadipate (Thermus route)
Step 2 of 5: Putative [LysW]-aminoadipate/[LysW]-glutamate kinase, gene lysZ (Nmar_1290), UniProt A9A1K7, EC 2.7.2.17, 2.7.2.19
  [amino-group carrier protein]-C-terminal-N-(1,4-dicarboxybutan-1-yl)-L-glutamine + ATP = [amino-group carrier protein]-C-terminal-N-(1-carboxy-5-phosphooxy-5-oxopentan-1-yl)-L-glutamine + ADP [RHEA:41944]
  [amino-group carrier protein]-C-terminal-gamma-(L-glutamyl)-L-glutamate + ATP = [amino-group carrier protein]-C-terminal-gamma-(5-phospho-L-glutamyl)-L-glutamate + ADP [RHEA:52632]
  Location: Cytoplasm
  Evidence for the pathway: by sequence model
Step 3 of 5: Putative [LysW]-L-2-aminoadipate/[LysW]-L-glutamate phosphate reductase, gene lysY (Nmar_1289), UniProt A9A1K6, EC 1.2.1.103, 1.2.1.106
  [amino-group carrier protein]-C-terminal-N-(1-carboxy-5-oxopentan-1-yl)-L-glutamine + phosphate + NADP(+) = [amino-group carrier protein]-C-terminal-N-(1-carboxy-5-phosphooxy-5-oxopentan-1-yl)-L-glutamine + NADPH + H(+) [RHEA:41948]
  [amino-group carrier protein]-C-terminal-gamma-(L-glutamyl-5-semialdehyde)-L-glutamate + phosphate + NADP(+) = [amino-group carrier protein]-C-terminal-gamma-(5-phospho-L-glutamyl)-L-glutamate + NADPH + H(+) [RHEA:52668]
  Location: Cytoplasm
  Function: Involved in both the arginine and lysine biosynthetic pathways.
  Evidence for the pathway: by sequence model
